L-threonine degradation
Source: HumanCyc, through Pathway Commons. Organism: Homo sapiens.
Genes (6): BCKDHA, BCKDHB, DBT, DLD, SDS, SDSL
Small molecules (5): 2-oxobutanoate; L-threonine zwitterion; ammonium; coenzyme A(4-); propionyl-CoA(4-)
These relations were computed from reaction records, so a cited paper may support only one of the underlying steps.

Relations between its molecules:
SDS catalyses a step that precedes the step catalysed by BCKDHA, DBT [PMID 34392, 1429740, 2914958, 3718468, 6151837, 7696329 and 4 more]; BCKDHB [PMID 34392, 1429740, 2699399, 2914958, 3718468, 6151837 and 6 more]; DLD [PMID 34392, 1429740, 1542694, 2914958, 3718468, 6151837 and 5 more].
SDSL catalyses a step that precedes the step catalysed by BCKDHA, BCKDHB, DBT, DLD [PMID 3718468, 18342636].
2-oxobutanoate is consumed under control of BCKDHA, BCKDHB, DBT, DLD [PMID 3718468].
coenzyme A(4-) is consumed under control of BCKDHA, DBT [PMID 1429740, 2188967, 2365818, 2914958, 3718468, 7918575 and 4 more]; BCKDHB [PMID 1429740, 2188967, 2365818, 2699399, 2914958, 3718468 and 6 more]; DLD [PMID 1429740, 1542694, 2188967, 2365818, 2914958, 3174635 and 16 more].
L-threonine zwitterion is consumed under control of SDS, SDSL [PMID 15689518, 18342636, 23386433, 25620221].
2-oxobutanoate is used to produce propionyl-CoA(4-) [PMID 283398, 2649080, 3718468, 9381974].
coenzyme A(4-) is used to produce propionyl-CoA(4-) [PMID 283398, 676035, 1121274, 1527093, 1679347, 1703300 and 33 more].
L-threonine zwitterion is used to produce 2-oxobutanoate, ammonium.
Each of BCKDHA, BCKDHB, DBT, DLD controls production of propionyl-CoA(4-) [PMID 3718468].
SDS controls production of 2-oxobutanoate, ammonium [PMID 12361482, 18342636].
SDSL controls production of 2-oxobutanoate, ammonium [PMID 18342636].
2-oxobutanoate reacts with coenzyme A(4-) [PMID 283398, 2649080, 3718468, 9381974].
Found in complexes with one another: BCKDHA, BCKDHB, DBT, DLD [PMID 3593587, 10745006, 14681455, 17329260].